Organism: Arabidopsis thaliana
EC: 4.3.3.6

Function
Catalyzes the formation of pyridoxal 5'-phosphate from ribose 5-phosphate (RBP), glyceraldehyde 3-phosphate (G3P) and ammonia. The ammonia is provided by PDX2. Can also use ribulose 5-phosphate and dihydroxyacetone phosphate as substrates, resulting from enzyme-catalyzed isomerization of RBP and G3P, respectively. Also plays an indirect role in resistance to singlet oxygen-generating photosensitizers.

Reactions catalysed
D-Glyceraldehyde 3-phosphate + D-Ribulose 5-phosphate + L-Glutamine => Pyridoxal 5'-phosphate + Phosphate + 3 Water + L-Glutamic acid

Enzyme or complex: pyridoxal 5'-phosphate synthase (Pyridoxal 5'-phosphate synthase subunit PDX1.1, PDX11, UniProt O80448)